Regulon: tnrA regulon
Organism: Bacillus subtilis 168
Source: CoryneRegNet 7
Regulator gene: BSU_13310, nitrogen sensing transcriptional regulator

Targets (20):
- citB (BSU_18000), aconitate hydratase (bifunctional aconitase): experimental (DBTBS), PMID 16395550
- gabP (BSU_06310), gamma-aminobutyrate (GABA) permease; proline permease: site TGGTATATTTTCTTACA, experimental (DBTBS), PMID 8951816
- alsT (BSU_18120), H+/Na+:nitrogen-donor aminoacid symporter: site TGTTAAAAAATCTAACA, experimental (DBTBS), PMID 12823818
Operon starting at BSU_27430
  - glnQ (BSU_27430), glutamine ABC transporter (ATP-binding protein): site GGGTATATTTTCTGACA, experimental (DBTBS), PMID 12823818
Operon starting at BSU_17450
  - glnR (BSU_17450), transcriptional regulator (nitrogen metabolism): site TGTTAAGAATCCTTACA and TGACACATAATATAACA, experimental (DBTBS), PMID 8799114
Operon starting at BSU_18450
  - gltA (BSU_18450), glutamate synthase (large subunit, NADP-dependent): site AGAGTTGTTAGATTTTATGACCGGTA, experimental (DBTBS), PMID 11029411, 12823818
Operon starting at BSU_28310
  - ilvB (BSU_28310), acetohydroxy-acid synthase (large subunit): site CATATACGAACCATATCGTGTTATAAAATCTTCCATGTTTATATAAAATT, experimental (DBTBS), PMID 15547269
- nasA (BSU_03330), putative nitrate transporter: site GTGTCACAAAAACTTACAC, experimental (DBTBS), PMID 7836289, 12823818
Operon starting at BSU_03320
  - nasB (BSU_03320), assimilatory nitrate reductase (electron transfer subunit NasB): site GTGTAAGTTTTTGTGACAC, experimental (DBTBS), PMID 7836289, 12823818
  - nasD (BSU_03300), assimilatory nitrite reductase subunit: site TGTTACATTTTATAACA, experimental (DBTBS), PMID 9765565, 12823818
Operon starting at BSU_32420
  - pucJ (BSU_32430), uric acid permease: site TGTTACATTTTCTTACA, experimental (DBTBS), PMID 12823818
- tnrA (BSU_13310), nitrogen sensing transcriptional regulator: site TGTTAGAAAATATGACA, experimental (DBTBS), PMID 10671441
Operon starting at BSU_13320
  - ykzB (BSU_13320), hypothetical protein: site CGGAAGAAAAATTAACA, experimental (DBTBS), PMID 10671441
- yodF (BSU_19580), putative Na+/metabolite permease: site TGTGATCTTTTCTTACA, experimental (DBTBS), PMID 12823818
- yttA (BSU_30360), hypothetical protein: site CGTGAAAAAATCTAACA, experimental (DBTBS), PMID 12823818
- yxkC (BSU_38850), hypothetical protein: site TCGTACATTTTATTACA, experimental (DBTBS), PMID 12823818
Operon starting at BSU_11430
  - oppA (BSU_11430), oligopeptide ABC transporter (binding lipoprotein): site TGGAAGAAAAACTAACG, experimental (DBTBS), PMID 12823818
Operon starting at BSU_24090
  - ptb (BSU_24090), phosphate BCFA and butyryl coenzyme A transferase: experimental (DBTBS), PMID 10094682
Operon starting at BSU_37950
  - ywdI (BSU_37950), hypothetical protein: site TGTCAGAAAAAATAACA, experimental (DBTBS), PMID 12823818
Operon starting at BSU_40470
  - yycC (BSU_40470), hypothetical protein: site TGTGACATCTTCTTACA, experimental (DBTBS), PMID 12823818
